MNXR170454: reaction in the MetaNetX namespace

Reaction: 2 Fe(II)-[cytochrome b5] + 4alpha-hydroxymethyl-4beta-methyl-5alpha-cholest-7-en-3beta-ol + O2 = 2 Fe(III)-[cytochrome b5] + 3beta-hydroxy-4beta-methyl-5alpha-cholest-7-ene-4alpha-carbaldehyde + 2 H2O
Not balanced or not checked.
Compounds:
- Fe(II)-[cytochrome b5] (MNXM1090125; rheaG:10438)
- 4alpha-hydroxymethyl-4beta-methyl-5alpha-cholest-7-en-3beta-ol (MNXM1370954; chebi:146140), C29H50O2, charge 0, SMILES CC(C)CCC[C@@H](C)[C@H]1CC[C@H]2C3=CC[C@H]4[C@](C)(CO)[C@@H](O)CC[C@]4(C)[C@H]3CC[C@]12C
- O2 (MNXM735438; chebi:15379), O2, charge 0, SMILES O=O
- Fe(III)-[cytochrome b5] (MNXM1090126; rheaG:10439)
- 3beta-hydroxy-4beta-methyl-5alpha-cholest-7-ene-4alpha-carbaldehyde (MNXM726155; chebi:16286), C29H48O2, charge 0, SMILES CC(C)CCC[C@@H](C)[C@H]1CC[C@H]2C3=CC[C@H]4[C@](C)(C=O)[C@@H](O)CC[C@]4(C)[C@H]3CC[C@]12C
- H2O (WATER; mnx:WATER), H2O, charge 0, SMILES [H]O[H]

The same reaction in each source database:
- Rhea 55228: 4alpha-hydroxymethyl-4beta-methyl-5alpha-cholest-7-en-3beta-ol + 2 Fe(II)-[cytochrome b5] + O2 + 2 H(+) = 3beta-hydroxy-4beta-methyl-5alpha-cholest-7-ene-4alpha-carbaldehyde + 2 Fe(III)-[cytochrome b5] + 2 H2O
